Drug group: Elagolix
KEGG drug group DG01345

[Members]
  D09335  Elagolix (USAN/INN)
  D09336  Elagolix sodium (USAN)  <US>

[Comment]
  ATC code: H01CC03
